Pathway: tRNA-queuosine biosynthesis
Organism: Methylobacterium sp. (strain 4-46)

Class: tRNA modification

Member: S-adenosylmethionine:tRNA ribosyltransferase-isomerase, gene queA (M446_5515), UniProt B0U9V5, EC 2.4.99.17
  7-aminomethyl-7-carbaguanosine(34) in tRNA + S-adenosyl-L-methionine = epoxyqueuosine(34) in tRNA + adenine + L-methionine + 2 H(+) [RHEA:32155]
  Location: Cytoplasm
  Evidence for the pathway: by sequence model
